The ShoB Pore-forming Toxin (ShoB) Family (TC 1.C.135)
======================================================

Transporter Classification Database family. Class 1: Channels/Pores; subclass 1.C: Pore-Forming Toxins (Proteins and Peptides).

1.c.135. The ShoB Pore-forming Toxin (ShoB) Family Type I toxin-antitoxin loci consist of two genes: one encodes a small, toxic protein and the second encodes a small RNA antitoxin that represses toxin gene expression (Fozo 2012). These pairs were first described on plasmids where they regulate plasmid maintenance. However, type I loci, with no homology to plasmid sequences, are present in the chromosome of Escherichia coli and closely related species. The Ibs-Sib, ShoB-OhsC and Zor-Orz loci are examples of these loci. For these toxic proteins, much more is known about how their expression is regulated than their biological function. Although all are found in E. coli and closely related bacteria, there is great variation among species as to which loci they possess. Fozo 2012 discussed how these sRNA antitoxins prevent toxin production and how the distribution of these loci across species may be providing insights into their true function.